# glucocorticoid-induced transcript 1 protein
KEGG ortholog K28661
Symbol: GLCCI1

Genes in model organisms
Homo sapiens (human): GLCCI1
